SynGO synapse annotation of Tnk2
GO-CAM causal activity model. Organism: Mus musculus.
Rationale: Fig 5 shows localisation of TNK2 (ACK1) to both axon terminals and dendritic spines using DAB immunolocalization in mouse hippocampus, neocortex and cerebellum. As the molecule does not contain a transmembrane domain or membrane binding motif, its localisation is cytosolic.. Experimental description: M&M:" Adult mice (NMRI mice). " "incubated with rabbit antibody to Ack1/Pyk1 (1:100) for 2 days at 4°C." "Two rabbit polyclonal antibodies (384 and 385) were generated using the GST fusion proteins corresponding to the proline-rich region (amino acids 502-1008) following standard protocols (Harlow, 1988)."
Gene products: Tnk2

Annotated activities:
1. activity of Tnk2 [PMID 16052498]
   occurs in: postsynaptic cytosol (part of cerebellum) [PMID 16052498]

2. activity of Tnk2 [PMID 16052498]
   occurs in: postsynaptic cytosol (part of neocortex) [PMID 16052498]

3. activity of Tnk2 [PMID 16052498]
   occurs in: postsynaptic cytosol (part of hippocampal formation) [PMID 16052498]